WWP2 (Homo sapiens): relations recorded in Comparative Toxicogenomics Database
Gene-to-gene relations here were derived automatically, often by joining two papers through a shared chemical. They need not mean that one gene acts on the other.

WWP2 has its expression controlled by HNRNPL [PMID 35258167]; LINC01588 [PMID 35258167].
WWP2 is affected by Aflatoxin B2 alpha [PMID 30157460]; CGP 52608 [PMID 28238834]; FR900359 [PMID 37730182]; Resveratrol [PMID 19371625]; acrolein [PMID 32699268]; aflatoxin B1 [PMID 27153756]; all-trans-retinoic acid [PMID 33167477]; alpha-pinene [PMID 32699268]; aristolochic acid A [PMID 33212167]; atrazine [PMID 22378314]; benzo[a]pyrene [PMID 20106945, 21632981, 22316170, 27901495]; benzo[e]pyrene [PMID 30157460]; coumarin [PMID 35688186]; dicrotophos [PMID 28302478]; dioxygen [PMID 35258167]; folic acid [PMID 21867686]; methapyrilene [PMID 30157460]; ozone [PMID 32699268]; paracetamol [PMID 21420995, 33387578]; selenomethionine [PMID 17222674]; testosterone enanthate [PMID 17440010]; tungsten molecular entity [PMID 28666766]; valproic acid [PMID 29154799]; volatile organic compound [PMID 32699268]; zearalenone [PMID 19371625].
WWP2 is in a complex with RORA.